tig-2
Organism: Caenorhabditis elegans

Receptors in cell-cell communication lists:
1. daf-1 (Cell surface receptor daf-1): listed by Armingol 2022; TGF-B signaling; secreted; BMP to TGF-B-R; putative based on literature
2. daf-4 (Cell surface receptor daf-4): listed by Armingol 2022; TGF-B signaling; secreted; BMP to TGF-B-R; literature supported
3. sma-6 (Serine/threonine-protein kinase receptor sma-6): listed by Armingol 2022; TGF-B signaling; secreted; BMP to BMPRIB; literature supported